VPS21 (SGD:S000005615)
Organism: Saccharomyces cerevisiae S288C
Type: Gene Ontology causal activity model

Annotated activities:
- VPS21 has GTPase activity [mutant phenotype: PMID 8163546]
- VPS21 acts in Golgi to endosome transport [mutant phenotype: PMID 22748138]
- VPS21 acts in protein targeting to vacuole [mutant phenotype: PMID 8163546]
- VPS21 acts in protein localization to endosome [genetic interaction: PMID 23264632]
- VPS21 acts in vacuole inheritance [mutant phenotype: PMID 1493335]
- VPS21 acts in reticulophagy [mutant phenotype: PMID 26181331]
- VPS21 acts in late endosome to vacuole transport via multivesicular body sorting pathway [genetic interaction: PMID 22748138]
- VPS21 acts in multivesicular body assembly [genetic interaction: PMID 22748138]
- VPS21 acts in endocytosis [mutant phenotype: PMID 8163546]
Other statements:
- VPS21 (located in early endosome) [direct assay: PMID 31754649]
- VPS21 (located in late endosome) [mutant phenotype: PMID 11872141]
- VPS21 (located in mitochondrial outer membrane) [high throughput direct assay: PMID 16407407]
- VPS21 (located in mitochondrion) [high throughput direct assay: PMID 16823961]